Hypothesis of intercellular energy relocation triggered by gut microbiota
Interaction between gut microbiota and toll-like receptor: from immunity to metabolism. Jensen H.C. Yiu, et al. J Mol Med (Berl). 2017;95(1):13-20. PMC5225216, Fig. 2

Hypothesis of intercellular energy relocation triggered by gut microbiota. Dietary alteration can result in change of gut microbiota and weakening of gut integrity, subsequently penetration of gut microbes and their products. The TLRs on metabolic cell such as adipocyte can sense the low amount of gut bacteria-derived TLR ligands, which leads to catabolic events including lipolysis. Energy or nutrient is shunted to other locations. Activation of the TLR pathway turns on glycolysis in immune cell (e.g., macrophage) to initiate polarization (upper panel). When the change in diet persists, e.g., overeating in obesity, other metabolic mechanisms are activated. Expansion of adipose tissue results in high turnover of lipids in adipocytes. Excess energy continuously overflows to other organs. More immune cells infiltrate into those organs, and energy or lipids are now taken up by the adjacent macrophages for their own utilization to sustain inflammation, which aggravates metabolic dysfunction (middle panel). The glycolysis and lipolysis pathways are briefly depicted in the boxes at the bottom (bottom panel)

Possible Homo sapiens genes, matched automatically to the figure's text: RAF1, TIRAP, MAG
